SynGO synapse annotation of Clstn1
GO-CAM causal activity model. Organism: Mus musculus.
Rationale: Fig.3: "Excitatory synaptic transmission is reduced in juvenile Cst-1 KO mice" Figure 5: "Calsyntenin-1 colocalizes with dendritic endosomes that transport NMDA receptor subunits" - "the considerable degree of colocalization of dendritic calsyntenin-1 puncta with both the transferrin receptor (TfR), a marker for recycling endosomes, as well as with APP, which is carried in early endosomal calsyntenin-1 vesicles (Steuble et al., 2012), indicates that dendritic calsyntenin-1-associated vesicles are involved in transport of both early and recycling endosomal organelles (Fig. 5A,B). Importantly, dendritic calsyntenin-1 also colocalizes with NMDA receptor subunits (Fig. 5C,D)." Figure 6: "Levels of GluN2B subunit-containing NMDA receptors are increased in juvenile Cst-1 KO mice" Figure 7: "Enhanced NMDA receptor-dependent LTP at Schaffer collateral-CA1 pyramidal cell synapses in juvenile Cst-1 KO mice" Figure 8: "The spine-type distribution is altered in CA1 pyramidal cells from juvenile Cst-1 KO mice" Note: the transport defect proposed by the authors is considered the primary function of the protein in this paper. The downstream functional consequence are not annotated separately.. Experimental description: - "Primary dissociated hippocampal cultures were prepared from embryonic day 18 mice as described previously (Kaech and Banker, 2006)."

Annotated activities:
1. activity of Clstn1 [cell fractionation, cell-based assay, confocal microscopy, field potential recording, immunodetection assay, knockout, patch-clamp recording, qualitative western immunoblotting: PMID 24966372]
   part of: regulation of synapse maturation (occurs in glutamatergic synapse (part of hippocampal formation)) [PMID 24966372]

Gene products: Clstn1